Middle East respiratory syndrome
KEGG disease H01419
Category: Viral infectious disease

Middle East respiratory syndrome (MERS) is a severe viral illness caused by Middle East respiratory syndrome coronavirus (MERS-CoV), a novel coronavirus that emerged in the Middle East in 2012. Since then, MERS-CoV has caused an ongoing epidemic in the Arabian Peninsula with sporadic cases imported in Europe, North Africa, Southeast Asia, and the United States of America. MERS is often a lower respiratory tract disease associated with fever, cough, breathing difficulties, pneumonia that can progress to acute respiratory distress syndrome, multiorgan failure, and death.

## Pathogens
* Middle East respiratory syndrome coronavirus

## Classification
* Human diseases in ICD-11 classification > 01 Certain infectious or parasitic diseases > Certain zoonotic viral diseases > 1D64  Middle East respiratory syndrome
* Genome-based classification of infectious diseases > Viral infections > Infections caused by +ssRNA viruses
* Infectious diseases by law in Japan [br08406.html]
* Specified pathogens by law in Japan [br08416.html]

## Cross-references
* ICD-11: 1D64
* MeSH: D018352

## References
* Pavli A et al. Middle East respiratory syndrome coronavirus (MERS-CoV): prevention in travelers. Travel Med Infect Dis 12:602-8 (2014) doi:10.1016/j.tmaid.2014.10.006
* Mackay IM and Arden KE. Middle East respiratory syndrome: An emerging coronavirus infection tracked by the crowd. Virus Res 202:60-88 (2015) doi:10.1016/j.virusres.2015.01.021
